enabled by YEF3 Scer
GO-CAM causal activity model. Organism: Saccharomyces cerevisiae S288C.
Gene products: YEF3

Activities:
1. ribosome binding, enabled by YEF3 [direct assay: PMID 34916334]
   part of: translational elongation [PMID 34916334]